Pathway figure: The crosstalk between classical and non-classical mechanisms in female reproductive behavior
Paper: Neural progestin receptors and female sexual behavior. Shaila K. Mani, et al. Neuroendocrinology. ;96(2):152-161. PMC3498483, F2

Caption: A schematic representation of the crosstalk between classical and non-classical mechanisms in female reproductive behavior. Classical mechanism of action by progesterone- and ring-A class of progestins, mediated by classical PRs, promotes interactions with coactivators and plays a predominant role. Progesterone effects mediated by second messengers (cAMP, cGMP) and extra-nuclear signaling kinases (PKA, PKC, PKG, CaMKII) activates MAPK signal transduction cascade, phosphorylation of nuclear transcription factors, PRs/ PR coactivators and CREB. Progesterone and progestins, can act via the Src kinase, interact with extra-nuclear PRs to activate MAPK cascade. Progesterone acting via the extra-nuclear PKA/MAPK/DARPP-32 pathway can cause a decrease in phosphatase activity and an increase in phosphorylation of PR and/or its coactivators. Mating stimuli (VCS), dopamine or other neurotransmitters can stimulate PKA activation, phosphorylates DARPP-32, leading to the activation of CREB/PR/coactivators. VCS-stimulated PKA activation can also interact with MAPK cascade. Neuropeptides, nucleotides, growth factors, GnRH and PGE2 can act through various receptor- and/or second messengers (cAMP, cGMP, NO) and transmit signals to the nuclear PRs or other transcription factors. Interactions between multiple pathways may serve as an amplification mechanism to converge on nuclear transcription factors and/or coactivators to regulate gene transcription and translation, to facilitate female sex behavior.
